MNXR202463: reaction in the MetaNetX namespace

Reaction: N-acyl-1-deoxysphinganine (MNXM107013) + 2 Fe(II)-[cytochrome b5] (MNXM1090125) + O2 (MNXM735438) = 2 Fe(III)-[cytochrome b5] (MNXM1090126) + N-acyl-1-deoxysphing-14Z-enine (MNXM1561266) + 2 H2O (WATER)
Not balanced or not checked.
Compounds:
- N-acyl-1-deoxysphinganine (MNXM107013; chebi:67111), C19H38NO2*, charge 0, SMILES [*]C(=O)N[C@@H](C)[C@H](O)CCCCCCCCCCCCCCC
- Fe(II)-[cytochrome b5] (MNXM1090125; rheaG:10438)
- O2 (MNXM735438; chebi:15379), O2, charge 0, SMILES O=O
- Fe(III)-[cytochrome b5] (MNXM1090126; rheaG:10439)
- N-acyl-1-deoxysphing-14Z-enine (MNXM1561266; chebi:195246), C19H36NO2*, charge 0, SMILES [*]C(=O)N[C@@H](C)[C@H](O)CCCCCCCCCC/C=C\CCC
- H2O (WATER; mnx:WATER), H2O, charge 0, SMILES [H]O[H]

The same reaction in each source database:
- Rhea 76487: N-acyl-1-deoxysphinganine + 2 Fe(II)-[cytochrome b5] + O2 + 2 H(+) = N-acyl-1-deoxysphing-14Z-enine + 2 Fe(III)-[cytochrome b5] + 2 H2O
